ATAT1 (Homo sapiens): relations recorded in Comparative Toxicogenomics Database
This database curates links between chemicals and genes. Its gene-to-gene pairs are inferred by rule, often only because both genes are linked to the same chemical, so the cited papers may not show a direct effect.

ATAT1 has its expression controlled by FGF2 [PMID 37664457]; NOG [PMID 27188386].
ATAT1 is affected by benzo[a]pyrene [PMID 27901495]; bisphenol A [PMID 25047013]; butanal [PMID 26079696]; cadmium atom [PMID 24376830, 35301059, 37325564]; cannabidiol [PMID 27932991]; cisplatin [PMID 27392435]; dicrotophos [PMID 28302478]; dorsomorphin [PMID 27188386]; doxorubicin [PMID 29803840]; leflunomide [PMID 28988120]; pentanal [PMID 26079696]; sodium arsenite [PMID 34032870]; sunitinib [PMID 31533062]; valproic acid [PMID 23179753, 24935251, 26272509, 27188386]; vorinostat [PMID 27188386].